Complex: PCNA homotrimer complex
Species: Homo sapiens
Database: CORUM
Description: PCNA exists mainly as homotrimer whose expression increases in the late G1- to S-phase of cell cycle.
Functions: nucleus; DNA replication
Disease: PCNA is a target for autoimmunity in systemic lupus erythematosus.
Purification: anti bait coimmunoprecipitation; cosedimentation through density gradient; molecular sieving
Reference: PMID 7522248

Subunits (1):
- PCNA (proliferating cell nuclear antigen): Proliferating cell nuclear antigen; 3 copies
